Relations of Homo sapiens ECD in PhosphoSitePlus, through Pathway Commons

ECD has its phosphorylation controlled by CSNK2A1 [PMID 18669648, 20363803, 21406692, 21659604, 21983960, 22964224 and 2 more].